OptFlux repository model iCM925: Vitamin B6 metabolism
Organism: an organism that the file does not name
7 reactions and 5 genes.

reaction | equation | compartment | EC | gene rule | PMID
4-Hydroxy-L-threonine synthase | h2o + phthr -> 4hthr + pi | cytoplasm | 4.2.3, 4.2.3.1 | Cbei_1293 | -
Erythrose 4-phosphate dehydrogenase | e4p + h2o + nad <-> 4per + 2 h + nadh | cytoplasm | 1.2.1.72 | Cbei_0597 | -
Erythronate 4-phosphate (4per) dehydrogenase | 4per + nad <-> h + nadh + ohpb | cytoplasm | 1.1.1.290 | Cbei_4927 | -
O-Phospho-4-hydroxy-L-threonine:2-oxoglutarate aminotransferase | akg + phthr <-> glu-L + ohpb | cytoplasm | 2.6.1.52 | Cbei_0075 | -
Pyridoxamine kinase | atp + pydam -> adp + h + pyam5p | cytoplasm | 2.7.1.35 | Cbei_1841 | -
Pyridoxal kinase | atp + pydx -> adp + h + pydx5p | cytoplasm | 2.7.1.35 | Cbei_1841 | -
Pyridoxine kinase | atp + pydxn -> adp + h + pdx5p | cytoplasm | 2.7.1.35 | Cbei_1841 | -